Pathway figure: Effects of vascular disease treatment on pMV release
Paper: The Impact of Vascular Disease Treatment on Platelet-Derived Microvesicles. Justyna Rosińska, et al. Cardiovasc Drugs Ther. 2017;31(5):627-644. PMC5730634, F1

Caption: Potential effects of vascular disease treatment on pMV release. Increase in intraplatelet calcium concentration is the principal step in pMV formation. ADP receptor inhibitors increase the intraplatelet concentration of cAMP thereby decreasing platelet vesiculation. GP IIb-IIIa antagonists inhibit binding of fibrinogen thereby preventing the second wave of platelet activation. Statins inhibit platelet vesiculation multi-directional—reducing NF-κB activity and increasing exposure of PPARs and via the ROCK pathway. Fibrates as PPAR agonists increase the levels of both cAMP and cGMP and decrease calcium concentration. Calcium channel blockers inhibit calcium influx and decrease intracellular calcium concentration. Platelet-derived microvesicles transfer AA between platelets and ECs. Microvesicles also metabolize AA to TXA2. AA arachidonic acid, ADP adenosine diphosphate, ASA acetylsalicylic acid, COX cyclooxygenase, GP glycoprotein, MLCP myosin light chain phosphatise, MAPK mitogen-activated protein kinase, NF-κB nuclear factor kappa B, PDE phosphodiestherase, PGH2 prostaglandin H2, PKC protein kinase C, PLA2 phospholipase A2, PLT platelet, p38MAPK mitogen-activated protein kinase p38, pMV platelet-derived microvesicles, PPAR peroxisome proliferator-activated receptor, PS phosphatidylserine, PUFAs polyunsaturated fatty acids, ROCK Rho-associated protein kinase, TNF-α tumor necrosis factor α, TXA2 thromboxane A2, TXA2R thromboxane A2 receptor
